Relations of Homo sapiens MIR208A in Comparative Toxicogenomics Database, through Pathway Commons

MIR208A is affected by Radon [PMID 23294299]; Resveratrol [PMID 23557933]; Zinc deficiency [PMID 22171008]; paraquat [PMID 25314302]; triclosan [PMID 30510588].